Organism: Psychromonas ingrahamii (strain DSM 17664 / CCUG 51855 / 37)

Sub-pathway: UDP from UMP (UMPK route)
Step 1 of 1: Uridylate kinase, gene pyrH (Ping_2974), UniProt A1SYW1, EC 2.7.4.22
  UMP + ATP = UDP + ADP [RHEA:24400]
  Regulation: Allosterically activated by GTP. Inhibited by UTP.
  Location: Cytoplasm
  Function: Catalyzes the reversible phosphorylation of UMP to UDP.
  Evidence for the pathway: by sequence model

Sub-pathway: CTP from UDP
Step 2 of 2: CTP synthase, gene pyrG (Ping_0668), UniProt A1SSQ6, EC 6.3.4.2
  UTP + L-glutamine + ATP + H2O = CTP + L-glutamate + ADP + phosphate + 2 H(+) [RHEA:26426]
  L-glutamine + H2O = L-glutamate + NH4(+) [RHEA:15889]
  UTP + NH4(+) + ATP = CTP + ADP + phosphate + 2 H(+) [RHEA:16597]
  Regulation: Allosterically activated by GTP, when glutamine is the substrate; GTP has no effect on the reaction when ammonia is the substrate. The allosteric effector GTP functions by stabilizing the protein conformation that binds the tetrahedral intermediate(s) formed during glutamine hydrolysis. Inhibited by the product CTP, via allosteric rather than competitive inhibition.
  Function: Catalyzes the ATP-dependent amination of UTP to CTP with either L-glutamine or ammonia as the source of nitrogen. Regulates intracellular CTP levels through interactions with the four ribonucleotide triphosphates.
  Evidence for the pathway: by sequence model

Pathway: CTP biosynthesis via de novo pathway (pyrimidine metabolism) in Psychromonas ingrahamii (strain DSM 17664 / CCUG 51855 / 37).
